C5a-C6a:N1b+*-*+O6a:C1b+O5a-C1b+O6a
KEGG reaction class RC00090 (atom-type changes at the reaction centre, the different atoms and the matched atoms)

Substrate-product pairs
L-Glutamate / Glutathione
L-Glutamate / gamma-L-Glutamyl-L-cysteine
L-Glutamate / N5-Ethyl-L-glutamine
L-Glutamate / Leukotriene C4
L-Glutamate / R-S-Glutathione
L-Glutamate / N5-Methyl-L-glutamine
L-Glutamate / N(alpha)-gamma-L-Glutamylhistamine
L-Glutamate / gamma-Glutamyl-beta-cyanoalanine
L-Glutamate / gamma-Glutamyl-beta-aminopropiononitrile
L-Glutamate / Leukotriene F4
L-Glutamate / gamma-L-Glutamylputrescine
L-Glutamate / 4-(L-gamma-Glutamylamino)butanoate
L-Glutamate / 4-(gamma-L-Glutamylamino)butanoyl-[acp]
L-Glutamate / N5-Phenyl-L-glutamine
L-Glutamate / gamma-Glutamyltyramine
L-Glutamate / gamma-L-Glutamyl-S-(hercyn-2-yl)-L-cysteine S-oxide
L-Glutamate / gamma-L-Glutamyl-L-2-aminobutyrate
L-Glutamate / (E)-1-(Glutathione-S-yl)-omega-(methylthio)alkylhydroximate
L-Glutamate / S-[(E)-N-Hydroxy(indol-3-yl)acetimidoyl]-L-glutathione
L-Glutamate / S-[(Z)-N-Hydroxy(phenyl)acetimidoyl]-L-glutathione
L-Glutamate / (Glutathione-S-yl)(1H-indol-3-yl)acetonitrile
L-Glutamate / N5-(Cytidine 5'-diphosphoramidyl)-L-glutamine
L-Glutamate / gamma-L-Glutamyl-L-propargylglycine
L-Glutamate / L-gamma-Glutamyl-(3R)-L-beta-ethynylserine
2-Oxoglutarate / N-Methyl-2-oxoglutaramate
2-Oxoglutarate / N-(4-Oxoglutaryl)-L-cysteinylglycine
2-Oxoglutarate / UDP-yelosamine
Glycine / 5'-Phosphoribosylglycinamide
Succinate / N-Succinyl-LL-2,6-diaminoheptanedioate
Succinate / N-Succinyl-L-glutamate

Reactions
ATP + L-Glutamate + L-Cysteine <=> ADP + Orthophosphate + gamma-L-Glutamyl-L-cysteine (R00894)
Isopenicillin N + Acyl-CoA + H2O <=> Penicillin + CoA + L-2-Aminoadipate (R06361)
ATP + L-Glutamate + Putrescine <=> ADP + Orthophosphate + gamma-L-Glutamylputrescine (R07414)
ATP + (R)-Lipoate + [Lipoyl-carrier protein]-L-lysine <=> Protein N6-(lipoyl)lysine + AMP + Diphosphate (R11143)
N5-Citryl-D-ornithine + Citrate + ATP <=> Staphyloferrin A + AMP + Diphosphate (R12354)
N2-Citryl-N6-acetyl-N6-hydroxy-L-lysine + N6-Acetyl-N6-hydroxy-L-lysine + ATP <=> Aerobactin + AMP + Diphosphate (R10091)
ATP + L-2,3-Diaminopropanoate + Citrate <=> AMP + Diphosphate + 2-[(L-Alanin-3-ylcarbamoyl)methyl]-2-hydroxybutanedioate (R12308)
Citrate + N6-Acetyl-N6-hydroxy-L-lysine + ATP <=> N2-Citryl-N6-acetyl-N6-hydroxy-L-lysine + AMP + Diphosphate (R10090)
[N-(6-Aminohexanoyl)]n(n) + H2O <=> [N-(6-Aminohexanoyl)]n(n-1) + 6-Aminohexanoate (R10975)
Pupylated protein + H2O <=> Prokaryotic ubiquitin-like protein + Protein lysine (R11208)
THF-polyglutamate + (n-1) H2O <=> Tetrahydrofolate + (n-1) L-Glutamate (R04242)
ATP + UDP-2-acetamido-4-amino-2,4,6-trideoxy-D-galactose + 2-Oxoglutarate <=> ADP + Orthophosphate + UDP-yelosamine (R13401)
ATP + Biotin + Apo-[acetyl-CoA:carbon-dioxide ligase (ADP-forming)] <=> AMP + Diphosphate + [Acetyl-CoA:carbon-dioxide ligase (ADP-forming)] (R04562)
ATP + Tetrahydrofolate + L-Glutamate <=> ADP + Orthophosphate + THF-L-glutamate (R00942)
ATP + Tyramine + L-Glutamate <=> ADP + Orthophosphate + gamma-Glutamyltyramine (R10902)
ATP + UDP-N-acetylmuramoyl-L-alanyl-D-glutamate + D-Lysine <=> ADP + Orthophosphate + N6-(UDP-N-acetyl-alpha-D-muramoyl-L-alanyl-gamma-D-glutamyl)-D-lysine (R09596)
ATP + Glutathione + Glutathionylspermine <=> ADP + Orthophosphate + Bis(glutathionyl)spermine (R08353)
Trypanothione + H2O <=> Glutathione + Glutathionylspermidine (R08350)
Glycocholate + H2O <=> Cholic acid + Glycine (R05835)
Taurocholate + H2O <=> Cholic acid + Taurine (R02797)
N-Methylhexanamide + H2O <=> Hexanoic acid + Methylamine (R03620)
Leukotriene E4 + L-Glutamate <=> Leukotriene F4 + H2O (R05207)
ATP + Adenosyl cobyrinate hexaamide + (R)-1-Aminopropan-2-ol <=> ADP + Orthophosphate + Adenosyl cobinamide (R07302)
ATP + L-Glutamate + (S)-2-Aminobutanoate <=> ADP + Orthophosphate + gamma-L-Glutamyl-L-2-aminobutyrate (R10993)
ATP + N(pi)-Methyl-L-histidine + beta-Alanine <=> ADP + Orthophosphate + beta-Alanyl-N(pi)-methyl-L-histidine (R03286)
ATP + L-Glutamate + Histamine <=> Products of ATP breakdown + N(alpha)-gamma-L-Glutamylhistamine (R07643)
Coenzyme F420-1 + GTP + L-Glutamate <=> Coenzyme F420 + GDP + Orthophosphate (R09400)
R-S-Glutathione + H2O <=> R-S-Cysteinylglycine + L-Glutamate (R03916)
Homotrypanothione + H2O <=> Glutathione + Glutathionylaminopropylcadaverine (R08351)
3-Oxo-3-ureidopropanoate + H2O <=> Malonate + Urea (R07629)
Isopenicillin N + Phenylacetyl-CoA + H2O <=> Penicillin G + L-2-Aminoadipate + CoA (R04868)
ATP + 5-Phosphoribosylamine + Glycine <=> ADP + Orthophosphate + 5'-Phosphoribosylglycinamide (R04144)
L-2-Aminoadipate + alpha-Aminoadipate carrier protein LysW + ATP <=> LysW-gamma-L-alpha-aminoadipate + ADP + Orthophosphate (R09775)
ATP + Coenzyme F420 + L-Glutamate <=> ADP + Coenzyme F420-3 + Orthophosphate (R09401)
Anandamide + H2O <=> Arachidonate + Ethanolamine (R09536)
3-Aminopropiononitrile + L-Glutamate <=> gamma-Glutamyl-beta-aminopropiononitrile + H2O (R03971)
4-(L-gamma-Glutamylamino)butanoate + H2O <=> 4-Aminobutanoate + L-Glutamate (R07419)
Penicillin G + H2O <=> 6-Aminopenicillanate + Phenylacetic acid (R04103)
Adenosyl cobyrinate hexaamide + D-1-Aminopropan-2-ol O-phosphate + ATP <=> Adenosyl cobinamide phosphate + ADP + Orthophosphate (R06529)
LysW-L-ornithine + H2O <=> L-Ornithine + alpha-Aminoadipate carrier protein LysW (R10933)
LysW-gamma-L-lysine + H2O <=> L-Lysine + alpha-Aminoadipate carrier protein LysW (R09779)
Glutathionylspermidine + H2O <=> Glutathione + Spermidine (R01918)
Jasmonoyl-L-amino acid + H2O <=> (-)-Jasmonic acid + L-Amino acid (R11622)
L-2-Aminoadipate + L-Valine + L-Cysteine + 3 ATP + H2O <=> delta-(L-2-Aminoadipyl)-L-cysteinyl-D-valine + 3 AMP + 3 Diphosphate (R04870)
ATP + D-4'-Phosphopantothenate + L-Cysteine <=> AMP + Diphosphate + (R)-4'-Phosphopantothenoyl-L-cysteine (R04230)
ATP + Biotin + Apo-[propionyl-CoA:carbon-dioxide ligase (ADP-forming)] <=> AMP + Diphosphate + [Propionyl-CoA:carbon-dioxide ligase (ADP-forming)] (R04582)
ATP + Glutathione + Glutathionylaminopropylcadaverine <=> ADP + Orthophosphate + Homotrypanothione (R08355)
ATP + Glutathione + Aminopropylcadaverine <=> ADP + Orthophosphate + Glutathionylaminopropylcadaverine (R08354)
7-Mercaptoheptanoic acid + L-Threonine + ATP <=> 7-Mercaptoheptanoylthreonine + ADP + Orthophosphate (R08323)
ATP + Indole-3-acetate + L-Lysine <=> ADP + Orthophosphate + N(6)-[(Indol-3-yl)acetyl]-L-lysine (R03095)
ATP + L-Glutamate + 4-Aminobutyryl-[acp] <=> ADP + Orthophosphate + 4-(gamma-L-Glutamylamino)butanoyl-[acp] (R08906)
ATP + Biotin + Apo-[methylmalonyl-CoA:pyruvate carboxytransferase] <=> AMP + Diphosphate + [Methylmalonyl-CoA:pyruvate carboxytransferase] (R04563)
3-Cyano-L-alanine + L-Glutamate <=> gamma-Glutamyl-beta-cyanoalanine + H2O (R03970)
Taurochenodeoxycholate + H2O <=> Chenodeoxycholate + Taurine (R03977)
ATP + Glutathione + Spermine <=> ADP + Orthophosphate + Glutathionylspermine (R08352)
Glycochenodeoxycholate + H2O <=> Chenodeoxycholate + Glycine (R03975)
Lidocaine + H2O <=> 2,6-Dimethylaniline + N,N-Diethylglycine (R08300)
Biocytin + H2O <=> Biotin + L-Lysine (R01077)
ATP + L-Glutamate + Aniline <=> ADP + Orthophosphate + N5-Phenyl-L-glutamine (R10772)
beta-Alanyl-L-lysine + H2O <=> beta-Alanine + L-Lysine (R00911)
ATP + 10-Formyltetrahydrofolate + L-Glutamate <=> ADP + Orthophosphate + (6R)-10-Formyltetrahydropteroyldiglutamate (R01654)
ATP + L-Lysine + beta-Alanine <=> ADP + Orthophosphate + beta-Alanyl-L-lysine (R00910)
N-Succinyl-L-glutamate + H2O <=> L-Glutamate + Succinate (R00411)
L-Alanyl-gamma-D-glutamyl-L-lysine + H2O <=> L-Alanyl-D-glutamate + L-Lysine (R11190)
L-gamma-Glutamyl-(3R)-L-beta-ethynylserine + H2O <=> L-beta-Ethynylserine + L-Glutamate (R12412)
Pantetheine + H2O <=> Pantothenate + Cysteamine (R02973)
beta-Alanyl-N(pi)-methyl-L-histidine + H2O <=> beta-Alanine + N(pi)-Methyl-L-histidine (R03288)
Carnosine + H2O <=> beta-Alanine + L-Histidine (R01166)
(7R)-7-(4-Carboxybutanamido)cephalosporanate + H2O <=> 7-Aminocephalosporanic acid + Glutarate (R07402)
N4-(Acetyl-beta-D-glucosaminyl)asparagine + H2O <=> N-Acetyl-beta-D-glucosaminylamine + L-Aspartate (R03421)
ATP + (-)-Jasmonic acid + L-Amino acid <=> AMP + Diphosphate + Jasmonoyl-L-amino acid (R11950)
ATP + Glutathione + Spermidine <=> ADP + Orthophosphate + Glutathionylspermidine (R01917)
4-N-(N-Acetyl-D-glucosaminyl)-protein + H2O <=> N-Acetyl-beta-D-glucosaminylamine + Peptide L-aspartate (R08707)
ATP + L-Histidine + 4-Aminobutanoate <=> ADP + Orthophosphate + Homocarnosine (R01991)
CTP + D-4'-Phosphopantothenate + L-Cysteine <=> CMP + Diphosphate + (R)-4'-Phosphopantothenoyl-L-cysteine (R04231)
L-Glutamate + alpha-Aminoadipate carrier protein LysW + ATP <=> LysW-L-glutamate + ADP + Orthophosphate (R10929)
Homocarnosine + H2O <=> 4-Aminobutanoate + L-Histidine (R01992)
Glutathione + H2O <=> Cys-Gly + L-Glutamate (R00494)
ATP + Glutathionylspermidine + Glutathione <=> ADP + Orthophosphate + Trypanothione (R03822)
ATP + L-Glutamate + Ethylamine <=> ADP + Orthophosphate + N5-Ethyl-L-glutamine (R02929)
ATP + L-Glutamate + Methylamine <=> ADP + Orthophosphate + N5-Methyl-L-glutamine (R01585)
S-[(E)-N-Hydroxy(indol-3-yl)acetimidoyl]-L-glutathione + H2O <=> (E)-1-(L-Cysteinylglycine-S-yl)-N-hydroxy-2-(1H-indol-3-yl)ethane-1-imine + L-Glutamate (R11793)
S-[(Z)-N-Hydroxy(phenyl)acetimidoyl]-L-glutathione + H2O <=> (Z)-1-(L-Cysteinylglycine-S-yl)-N-hydroxy-2-phenylethane-1-imine + L-Glutamate (R11795)
N-(4-Oxoglutaryl)-L-cysteinylglycine + H2O <=> 2-Oxoglutarate + Cys-Gly (R12024)
(E)-1-(Glutathione-S-yl)-omega-(methylthio)alkylhydroximate + H2O <=> (E)-1-(L-Cysteinylglycine-S-yl)-N-hydroxy-omega-(methylsulfanyl)alkane-1-imine + L-Glutamate (R11792)
N5-(Cytidine 5'-diphosphoramidyl)-L-glutamine + H2O <=> Cytidine 5'-diphosphoramidate + L-Glutamate (R12251)
N-Long-chain-fatty-acyl-L-glutamate + H2O <=> Long-chain carboxylate + L-Glutamate (R02040)
[Sulfur-carrier protein]-Gly-Gly-L-Cys + H2O <=> L-Cysteine + Sulfur-carrier protein (R11524)
Taurodeoxycholate + H2O <=> Deoxycholic acid + Taurine (R04487)
OA-6129 C + H2O <=> Deacetylepithienamycin F + Pantothenate (R10752)
Leukotriene C4 + H2O <=> Leukotriene D4 + L-Glutamate (R09875)
N-Methyl-2-oxoglutaramate + H2O <=> Methylamine + 2-Oxoglutarate (R01587)
Monoethylglycinexylidide + H2O <=> 2,6-Dimethylaniline + N-Ethylglycine (R08295)
beta-Alanyl-L-arginine + H2O <=> beta-Alanine + Amino acid(Arg-) (R03935)
N5-Ethyl-L-glutamine + H2O <=> L-Glutamate + Ethylamine (R02930)
5-Hydroxyindoleacetate <=> 5-Hydroxyindoleacetylglycine (R04906)
ATP + [L-Asp(4-L-Arg)]n-L-Asp + L-Arginine <=> ADP + Orthophosphate + [L-Asp(4-L-Arg)]n+1 (R09593)
ATP + UDP-N-acetylmuramoyl-L-alanyl-D-glutamate + meso-2,6-Diaminoheptanedioate <=> ADP + Orthophosphate + UDP-N-acetylmuramoyl-L-alanyl-gamma-D-glutamyl-meso-2,6-diaminopimelate (R02788)
ATP + UDP-N-acetylmuramoyl-L-alanyl-D-glutamate + L-Lysine <=> ADP + Orthophosphate + UDP-N-acetylmuramoyl-L-alanyl-gamma-D-glutamyl-L-lysine (R02786)
n-1 ATP + (6R)-10-Formyltetrahydropteroyldiglutamate + n-1 L-Glutamate <=> n-1 ADP + n-1 Orthophosphate + 10-Formyltetrahydrofolylpolyglutamate (R05197)
ATP + L-Histidine + beta-Alanine <=> ADP + Orthophosphate + Carnosine (R01164)
ATP + L-Arginine + beta-Alanine <=> ADP + Orthophosphate + beta-Alanyl-L-arginine (R00912)
ATP + Prokaryotic ubiquitin-like protein + Protein lysine <=> ADP + Orthophosphate + Pupylated protein (R11207)
ATP + Biotin + Apo-[3-methylcrotonoyl-CoA:carbon-dioxide ligase (ADP-forming)] <=> AMP + Diphosphate + [3-Methylcrotonoyl-CoA:carbon-dioxide ligase (ADP-forming)] (R04604)
D-Ornithine + Citrate + ATP <=> N5-Citryl-D-ornithine + AMP + Diphosphate (R12353)
L-Histidine + 3-Methylbutanoic acid <=> Dolichotheline (R08412)
(Glutathione-S-yl)(1H-indol-3-yl)acetonitrile + H2O <=> (L-Cysteinylglycine-S-yl)(1H-indol-3-yl)acetonitrile + L-Glutamate (R11794)
N-Succinyl-LL-2,6-diaminoheptanedioate + H2O <=> Succinate + LL-2,6-Diaminoheptanedioate (R02734)
Adenosyl cobyrinate hexaamide + (R)-1-Aminopropan-2-ol <=> Adenosyl cobinamide + H2O (R05226)
Glycodeoxycholate + H2O <=> Deoxycholic acid + Glycine (R04486)
(Indol-3-yl)acetyl-L-aspartate + H2O <=> Indole-3-acetate + L-Aspartate (R12513)
L-Propargylglycine + L-Glutamate <=> gamma-L-Glutamyl-L-propargylglycine (R12410)
gamma-L-Glutamyl-S-(hercyn-2-yl)-L-cysteine S-oxide + H2O <=> S-(Hercyn-2-yl)-L-cysteine S-oxide + L-Glutamate (R11021)
N-(6-Aminohexanoyl)-6-aminohexanoate + H2O <=> 2 6-Aminohexanoate (R00059)
Vanillylamine + 8-Methyl-6-nonenoic acid <=> Capsaicin (R09091)

Pathways
Primary bile acid biosynthesis (rn00120)
Pyrimidine metabolism (rn00240)
Penicillin and cephalosporin biosynthesis (rn00311)
Arginine and proline metabolism (rn00330)
Histidine metabolism (rn00340)
Tryptophan metabolism (rn00380)
beta-Alanine metabolism (rn00410)
Glutathione metabolism (rn00480)
Peptidoglycan biosynthesis (rn00550)
Methane metabolism (rn00680)
Pantothenate and CoA biosynthesis (rn00770)
Biotin metabolism (rn00780)
Folate biosynthesis (rn00790)
Porphyrin metabolism (rn00860)
Caprolactam degradation (rn00930)
Biosynthesis of various siderophores (rn00975)
Metabolic pathways (rn01100)
Biosynthesis of secondary metabolites (rn01110)
Microbial metabolism in diverse environments (rn01120)
Biosynthesis of cofactors (rn01240)

Orthologs
gamma-glutamyltranspeptidase / glutathione hydrolase [EC:2.3.2.2 3.4.19.13] (K00681)
gamma-glutamyl hydrolase [EC:3.4.19.9] (K01307)
biotinidase [EC:3.5.1.12] (K01435)
succinyl-diaminopimelate desuccinylase [EC:3.5.1.18] (K01439)
choloylglycine hydrolase [EC:3.5.1.24] (K01442)
6-aminohexanoate-oligomer exohydrolase [EC:3.5.1.46] (K01453)
glutathionylspermidine amidase/synthetase [EC:3.5.1.78 6.3.1.8] (K01460)
trypanothione synthetase/amidase [EC:6.3.1.9 3.5.1.-] (K01833)
glutathionylspermidine synthase [EC:6.3.1.8] (K01917)
glutamate---cysteine ligase [EC:6.3.2.2] (K01919)
phosphopantothenate---cysteine ligase (ATP) [EC:6.3.2.51] (K01922)
UDP-N-acetylmuramoyl-L-alanyl-D-glutamate--2,6-diaminopimelate ligase [EC:6.3.2.13] (K01928)
folylpolyglutamate synthase [EC:6.3.2.17] (K01930)
phosphoribosylamine---glycine ligase [EC:6.3.4.13] (K01945)
cobalamin biosynthesis protein CobC (K02225)
adenosylcobinamide-phosphate synthase [EC:6.3.1.10] (K02227)
lipoate---protein ligase [EC:6.3.1.20] (K03800)
N2-citryl-N6-acetyl-N6-hydroxylysine synthase [EC:6.3.2.38] (K03894)
aerobactin synthase [EC:6.3.2.39] (K03895)
UDP-N-acetylmuramoyl-L-alanyl-D-glutamate-L-lysine ligase [EC:6.3.2.7] (K05362)
succinylglutamate desuccinylase [EC:3.5.1.96] (K05526)
beta-Ala-His dipeptidase [EC:3.4.13.20] (K05604)
[lysine-biosynthesis-protein LysW]---L-2-aminoadipate ligase [EC:6.3.2.43] (K05827)
[amino group carrier protein]-lysine/ornithine hydrolase [EC:3.5.1.130 3.5.1.132] (K05831)
glutamate---cysteine ligase / carboxylate-amine ligase [EC:6.3.2.2 6.3.-.-] (K06048)
tyramine---L-glutamate ligase [EC:6.3.4.24] (K06914)
gamma-glutamyl hercynylcysteine S-oxide hydrolase [EC:3.5.1.118] (K07008)
pantetheine hydrolase [EC:3.5.1.92] (K08069)
adenosylcobinamide hydrolase [EC:3.5.1.90] (K08260)
cytosolic nonspecific dipeptidase [EC:3.4.13.18] (K08660)
gamma-glutamylputrescine synthase [EC:6.3.1.11] (K09470)
gamma-glutamyl-gamma-aminobutyrate hydrolase [EC:3.5.1.94] (K09473)
isopenicillin-N N-acyltransferase [EC:2.3.1.164] (K10852)
glutamate---cysteine ligase catalytic subunit [EC:6.3.2.2] (K11204)
glutamate---cysteine ligase regulatory subunit (K11205)
deaminated glutathione amidase [EC:3.5.1.128] (K11206)
dihydrofolate synthase / folylpolyglutamate synthase [EC:6.3.2.12 6.3.2.17] (K11754)
phosphoribosylamine--glycine ligase / phosphoribosylglycinamide formyltransferase / phosphoribosylformylglycinamidine cyclo-ligase [EC:6.3.4.13 2.1.2.2 6.3.3.1] (K11787)
phosphoribosylamine--glycine ligase / phosphoribosylformylglycinamidine cyclo-ligase [EC:6.3.4.13 6.3.3.1] (K11788)
coenzyme F420-0:L-glutamate ligase / coenzyme F420-1:gamma-L-glutamate ligase [EC:6.3.2.31 6.3.2.34] (K12234)
N-(5-amino-5-carboxypentanoyl)-L-cysteinyl-D-valine synthase [EC:6.3.2.26] (K12743)
glutaryl-7-aminocephalosporanic-acid acylase [EC:3.5.1.93] (K12748)
phosphopantothenoylcysteine decarboxylase / phosphopantothenate---cysteine ligase [EC:4.1.1.36 6.3.2.5] (K13038)
[BtrI acyl-carrier protein]--L-glutamate ligase [EC:6.2.1.39] (K13559)
proteasome accessory factor A [EC:6.3.1.19] (K13571)
fusion protein PurCD [EC:6.3.2.6 6.3.4.13] (K13713)
jasmonic acid-amino synthetase [EC:6.3.2.52] (K14506)
carnosine synthase [EC:6.3.2.11] (K14755)
gamma-F420-2:alpha-L-glutamate ligase [EC:6.3.2.32] (K14940)
MurE/MurF fusion protein [EC:6.3.2.13 6.3.2.10] (K15792)
putative pantetheine hydrolase [EC:3.5.1.-] (K18572)
gamma-glutamyltranspeptidase / glutathione hydrolase / leukotriene-C4 hydrolase [EC:2.3.2.2 3.4.19.13 3.4.19.14] (K18592)
glutamate---[amino group carrier protein] ligase [EC:6.3.2.60] (K19412)
ureidomalonase [EC:3.5.1.95] (K19795)
[CysO sulfur-carrier protein]-S-L-cysteine hydrolase [EC:3.13.1.6] (K21140)
jasmonoyl-L-amino acid hydrolase [EC:3.5.1.127] (K21604)
phosphopantothenate---cysteine ligase (CTP) [EC:6.3.2.5] (K21977)
dihydrofolate synthase / folylpolyglutamate synthase [EC:6.3.2.12 6.3.2.17] (K22099)
glucosinolate gamma-glutamyl hydrolase [EC:3.4.19.16] (K22314)
N5-(cytidine 5'-diphosphoramidyl)-L-glutamine hydrolase [EC:3.5.1.129] (K23150)
L-2,3-diaminopropanoate---citrate ligase [EC:6.3.2.54] (K23372)
D-ornithine---citrate ligase [EC:6.3.2.58] (K23446)
staphyloferrin A synthase [EC:6.3.2.57] (K23447)
L-propargylglycine--L-glutamate ligase [EC:6.3.2.-] (K23672)
dehydro coenzyme F420 reductase / coenzyme F420-0:L-glutamate ligase / coenzyme F420-1:gamma-L-glutamate ligase [EC:1.3.8.17 6.3.2.31 6.3.2.34] (K24998)
alpha-aminoadipate-LysW ligase/glutamate-LysW ligase [EC:6.3.2.43 6.3.2.60] (K25032)
UDP-2-acetamido-4-amino-2,4,6-trideoxy-alpha-D-galactose:2-oxoglutarate ligase [EC:6.3.2.65] (K27969)
glutamate---cysteine ligase / glutathione synthase [EC:6.3.2.2 6.3.2.3] (K28983)
